Suppression of antitumor immunity activated by the PD-1/PD-L1 pathway in the tumor microenvironment (TME) of lung cancers
Combinational immunotherapy based on immune checkpoints inhibitors in small cell lung cancer: is this the beginning to reverse the refractory situation?. Haoyue Guo, et al. J Thorac Dis. 2020 Oct;12(10):6070-6089. PMC7656422, F2

The suppression of antitumor immunity activated by the PD-1/PD-L1 pathway in the tumor microenvironment (TME) of lung cancers. The core of this network is tumor-specific T cells. The PD-1 protein is expressed both on activated T cells by the combination of major histocompatibility (MHC) complex with T cell receptor (TCR), and also exhausted CD8+ T cells (Tex). PD-L1 is expressed on various immune cells and stromal cells in TME. The engagement of the PD-1/PD-L1 pathway facilitates the transformation of Texs and the differentiation of regulatory T cells (Treg). Meanwhile, the secretion of IFN-γ by infiltrating immune cells mentioned in the figure upgrades the expression of the PD-L1 protein.

Automatic matches of the figure's words to Homo sapiens gene names (unchecked): SCGN, PDCD1, CD274, PDCD1LG2, TRA, TRB, TRD, TRG
